MNXR105845: Y+LAT2 Utilized transport

Reaction: Na(+) (MNXM27) [side 1] + L-methionine (MNXM738804) [side 1] + L-ornithine (MNXM741175) [side 2] = Na(+) (MNXM27) [side 2] + L-methionine (MNXM738804) [side 2] + L-ornithine (MNXM741175) [side 1]
Mass and charge balanced. Transport between compartments.
Compounds:
- Na(+) (MNXM27; chebi:29101), Na, charge 1, SMILES [Na+]
- L-methionine (MNXM738804; chebi:57844), C5H11NO2S, charge 0, SMILES CSCC[C@H]([NH3+])C(=O)[O-]
- L-ornithine (MNXM741175; chebi:46911), C5H13N2O2, charge 1, SMILES [NH3+]CCC[C@H]([NH3+])C(=O)[O-]

The same reaction in each source database:
- BiGG r1934 (Y+LAT2 Utilized transport): L-Methionine [cytosol] + Sodium [cytosol] + Ornithine [extracellular] = Ornithine [cytosol] + L-Methionine [extracellular] + Sodium [extracellular]
- VMH r1934: Sodium [extracellular] + Ornithine [cytosol] + L-methionine [extracellular] => Sodium [cytosol] + L-methionine [cytosol] + Ornithine [extracellular]
